MNXR160119: O-antigen group O:8 polymerase yielding a very long O antigen chain length (100 repeat units)

Reaction: Periplasmic O antigen group O:8 polysaccharide with a very long chain length (100 repeat units) (MNXM1092410) + 99 undecaprenyl diphosphate (MNXM1364680) = 100 Periplasmic O antigen group O:8 repeat unit on undecaprenyl diphosphate carrier (MNXM1094347)
Not balanced or not checked.
Compounds:
- Periplasmic O antigen group O:8 polysaccharide with a very long chain length (100 repeat units) (MNXM1092410; biggM:OA8_VL)
- undecaprenyl diphosphate (MNXM1364680; chebi:53042), C55H92O7P2, charge 0, SMILES CC(C)=CCCC(C)=CCCC(C)=CCCC(C)=CCCC(C)=CCCC(C)=CCCC(C)=CCCC(C)=CCCC(C)=CCCC(C)=CCCC(C)=CCOP(=O)(O)OP(=O)(O)O
- Periplasmic O antigen group O:8 repeat unit on undecaprenyl diphosphate carrier (MNXM1094347; biggM:udcdpgal_a1_3_man_a1_2_man_b1_2_acrmn_a1_3_abe)

The same reaction in each source database:
- BiGG OA8PVL (O-antigen group O:8 polymerase yielding a very long O antigen chain length (100 repeat units)): 99 Undecaprenyl diphosphate + Periplasmic O antigen group O:8 polysaccharide with a very long chain length (100 repeat units) = 100 Periplasmic O antigen group O:8 repeat unit on undecaprenyl diphosphate carrier
